# compound 1o [PMID: 24210504]
Type: synthetic organic

Targets:
beta adrenergic receptor kinase 1 [GRK2] (inhibitor, inhibition; pIC50 6.3; human; PMID 24210504)
G protein-coupled receptor kinase 5 [GRK5] (inhibitor, inhibition; pIC50 7.2; human; PMID 24210504)
MET proto-oncogene, receptor tyrosine kinase [MET] (inhibitor, inhibition; pIC50 8.1; human; PMID 24210504)